Pathway: L-lysine biosynthesis via DAP pathway
Organism: Campylobacter concisus (strain 13826)

Class: Amino-acid biosynthesis

Sub-pathway: (S)-tetrahydrodipicolinate from L-aspartate
Step 3 of 4: 4-hydroxy-tetrahydrodipicolinate synthase, gene dapA (Ccon26_10550), UniProt A7ZDQ5, EC 4.3.3.7
  L-aspartate 4-semialdehyde + pyruvate = (2S,4S)-4-hydroxy-2,3,4,5-tetrahydrodipicolinate + H2O + H(+) [RHEA:34171]
  Location: Cytoplasm
  Function: Catalyzes the condensation of (S)-aspartate-beta-semialdehyde [(S)-ASA] and pyruvate to 4-hydroxy-tetrahydrodipicolinate (HTPA).
  Evidence for the pathway: by sequence model
Step 4 of 4: 4-hydroxy-tetrahydrodipicolinate reductase, gene dapB (Ccon26_01090), UniProt A7ZB70, EC 1.17.1.8
  (S)-2,3,4,5-tetrahydrodipicolinate + NAD(+) + H2O = (2S,4S)-4-hydroxy-2,3,4,5-tetrahydrodipicolinate + NADH + H(+) [RHEA:35323]
  (S)-2,3,4,5-tetrahydrodipicolinate + NADP(+) + H2O = (2S,4S)-4-hydroxy-2,3,4,5-tetrahydrodipicolinate + NADPH + H(+) [RHEA:35331]
  Location: Cytoplasm
  Evidence for the pathway: by sequence model

Sub-pathway: LL-2,6-diaminopimelate from (S)-tetrahydrodipicolinate (succinylase route)
Step 3 of 3: Succinyl-diaminopimelate desuccinylase, gene dapE (Ccon26_16360), UniProt A7ZFC1, EC 3.5.1.18
  N-succinyl-(2S,6S)-2,6-diaminopimelate + H2O = (2S,6S)-2,6-diaminopimelate + succinate [RHEA:22608]
  Cofactors: Zn(2+), Co(2+)
  Function: Catalyzes the hydrolysis of N-succinyl-L,L-diaminopimelic acid (SDAP), forming succinate and LL-2,6-diaminopimelate (DAP), an intermediate involved in the bacterial biosynthesis of lysine and meso-diaminopimelic acid, an essential component of bacterial cell walls.
  Evidence for the pathway: by sequence model
